# NR1I3 (nuclear receptor subfamily 1 group I member 3)

Organism: Homo sapiens
Source: PhosphoSitePlus regulatory sites

Modified sites with a known effect (2):
- T38 phosphorylation: CKGFFRRtVSKSIGP | domain zf-C4 | function: molecular association, regulation; intracellular localization; protein conformation; activity, inhibited | process: transcription, induced; transcription, inhibited; signaling pathway regulation | protein binding: ERK2 (induced); RACK1 (induced); ERK1 (induced); NR1I3 (induced); RXRA (disrupted) | other binding: DNA (disrupted) | note: homodimerization | PMID 19858220; 21873423; 23652203; 24252946; 28265001; 29133527
- S192 phosphorylation: LPIEDQIsLLKGAAV | domain Hormone_recep | function: intracellular localization | PMID 16377764

Protein type: DNA-binding; Nuclear receptor
UniProt: Q14994
